Dickkopf-1: A Promising Target for Cancer Immunotherapy
Dickkopf-1: A Promising Target for Cancer Immunotherapy. Hang Yin Chu, et al. Front Immunol. 2021;12:658097. PMC8174842, F5

A schematic model for different roles of DKK1 in immunomodulatory and tumorigenesis. DKK1 promotes an immunosuppressive tumor microenvironment that benefited MDSCs expansion by regulating β-catenin-independent Wnt signaling, and suppressing the proliferation of CD45+ T cells, thus contributing to cancer immune evasion. DKK1 helps cancer cells possess stem cell-like properties by preventing Wnt activation regardless of β-catenin dependence. A novel pathway shows DKK may interact with CKAP4 receptor, which lead to the activation of Akt signaling and increases the proliferation of the cancer cells. In the allergen challenge model, Platelet-derived DKK1 enhances Th2 response and elevates the secretion of IL-4, IL-5, IL-10, and IL-13, while suppresses Th1 response by reducing IFn-γ expression.

Text mining of the figure suggests these Homo sapiens genes: DKK1, CKAP4, IL13
